Proposed scheme for the role of mTOR in p53-induced kidney cell injury
mTOR plays a critical role in p53-induced oxidative kidney cell injury in HIVAN. Partab Rai, et al. Am J Physiol Renal Physiol. 2013 Aug 1;305(3):F343-F354. PMC3742868, Fig. 11

Proposed scheme for the role of mTOR in p53-induced kidney cell injury. HIV enhances reactive oxygen species (ROS) generation in multiple ways, including kidney cell activation of renin-angiotensin system (RAS) and phosphorylation of p66ShcA; the latter phosphorylates Akt. HIV can also phosphorylate Akt through the activation of kinases. Akt-induced phosphorylation of Foxo3A deactivates the redox-sensitive stress program in the form of attenuated generation of SOD and catalase (Cat), leading to accumulation of ROS. Phosphorylation of Akt enhances activation of mTOR, which enhances expression of p53 and associated activation of p66ShcA. ROS-induced DNA damage also activates the p53 pathway, which may lead to the expression of inhibitors of the cell cycle (p21, p27, and GADD45) and proapoptotic molecules such as Fas.

Automatic matches of the figure's words to Homo sapiens gene names (unchecked): CAT, TP53, FAS
